monobutyryl cyclic AMP
Mus musculus, Comparative Toxicogenomics Database, MeSH C002373

Interactions in context:
- [monobutyryl cyclic AMP co-treated with 8-Bromo Cyclic Adenosine Monophosphate] results in increased expression of AR mRNA (PMID 18467523)
- naphthol AS-E phosphate inhibits the reaction [[monobutyryl cyclic AMP co-treated with 8-Bromo Cyclic Adenosine Monophosphate] results in increased expression of AR mRNA] (PMID 18467523)
- [monobutyryl cyclic AMP co-treated with 8-Bromo Cyclic Adenosine Monophosphate] results in increased phosphorylation of CREB1 protein (PMID 18467523)
- [monobutyryl cyclic AMP co-treated with 8-Bromo Cyclic Adenosine Monophosphate] results in increased expression of CYP51 mRNA (PMID 18467523)
- [monobutyryl cyclic AMP co-treated with 8-Bromo Cyclic Adenosine Monophosphate] results in increased expression of CYP51 protein (PMID 18467523)
- naphthol AS-E phosphate inhibits the reaction [[monobutyryl cyclic AMP co-treated with 8-Bromo Cyclic Adenosine Monophosphate] results in increased expression of CYP51 mRNA] (PMID 18467523)
- naphthol AS-E phosphate inhibits the reaction [[monobutyryl cyclic AMP co-treated with 8-Bromo Cyclic Adenosine Monophosphate] results in increased expression of CYP51 protein] (PMID 18467523)
- EGF protein inhibits the reaction [naphthol AS-E phosphate inhibits the reaction [[monobutyryl cyclic AMP co-treated with 8-Bromo Cyclic Adenosine Monophosphate] results in increased phosphorylation of and results in increased activity of MAPK1 protein]] (PMID 18467523)
- EGF protein inhibits the reaction [naphthol AS-E phosphate inhibits the reaction [[monobutyryl cyclic AMP co-treated with 8-Bromo Cyclic Adenosine Monophosphate] results in increased phosphorylation of and results in increased activity of MAPK3 protein]] (PMID 18467523)
- azalanstat inhibits the reaction [[monobutyryl cyclic AMP co-treated with 8-Bromo Cyclic Adenosine Monophosphate] results in increased phosphorylation of and results in increased activity of MAPK1 protein] (PMID 18467523)
- [monobutyryl cyclic AMP co-treated with 8-Bromo Cyclic Adenosine Monophosphate] results in increased phosphorylation of and results in increased activity of MAPK1 protein (PMID 18467523)
- naphthol AS-E phosphate inhibits the reaction [[monobutyryl cyclic AMP co-treated with 8-Bromo Cyclic Adenosine Monophosphate] results in increased phosphorylation of and results in increased activity of MAPK1 protein] (PMID 18467523)
- azalanstat inhibits the reaction [[monobutyryl cyclic AMP co-treated with 8-Bromo Cyclic Adenosine Monophosphate] results in increased phosphorylation of and results in increased activity of MAPK3 protein] (PMID 18467523)
- [monobutyryl cyclic AMP co-treated with 8-Bromo Cyclic Adenosine Monophosphate] results in increased phosphorylation of and results in increased activity of MAPK3 protein (PMID 18467523)
- naphthol AS-E phosphate inhibits the reaction [[monobutyryl cyclic AMP co-treated with 8-Bromo Cyclic Adenosine Monophosphate] results in increased phosphorylation of and results in increased activity of MAPK3 protein] (PMID 18467523)
- [monobutyryl cyclic AMP co-treated with 8-Bromo Cyclic Adenosine Monophosphate] results in increased expression of PRKAR2B protein (PMID 18467523)
